nonribosomal peptide synthetase MxcG
KEGG ortholog K15653
Symbol: mxcG

## Pathways
- Biosynthesis of siderophore group nonribosomal peptides (map01053)

## Functional classification
- KEGG Orthology (KO) > Brite Hierarchies > Protein families: metabolism > Polyketide biosynthesis proteins
- Polyketide biosynthesis proteins > Nonribosomal peptide synthetase (NRPS) > Nonlinear NRPS > Myxochelin synthetase

## References
- Silakowski B et al. The myxochelin iron transport regulon of the myxobacterium Stigmatella aurantiaca Sg a15. Eur J Biochem 267:6476-85 (2000) doi:10.1046/j.1432-1327.2000.01740.x
